HTR6: pathway-derived functional interactions
Reactome functional interaction network. Organism: Homo sapiens.

HTR6 is acted on by [catalysis, same complex, shared input] GNAS, GNB1, GNG2.
HTR6 is acted on by [catalysis, shared input] ADORA2B.
HTR6 is acted on by [catalysis] GRK1, GRK2, GRK3, GRK4, GRK5, GRK6, GRK7.
HTR6 is functionally linked, without direction, to [same complex, shared input] ARRB1, ARRB2, GNAL, GNG10, GNG12, GNG3, GNG4, GNG5, GNG7, GNG8, GNGT1, GNGT2.